# IL2 (interleukin 2)

Organism: Homo sapiens
Source: CollecTRI2
Regulator class: other regulator or complex
Content: signed links from curated resources and from text mining of abstracts (ExTRI2); counts in brackets are statements of an increase or a decrease

Activated targets (1):
- NAB2 (NGFI-A binding protein 2): SIGNOR (2 up, 0 down); PMID 22128144

Repressed targets (1):
- TNFSF10 (TNF superfamily member 10): SIGNOR (0 up, 3 down); PMID 22128144
